CXCL3: innate immunity interactions
Curated in InnateDB. Organism: Homo sapiens.

- CXCL3 physically interacts with RELA (physical interaction; CXCL3 dna). chromatin immunoprecipitation assays, epithelial cell, cervical cancer cell line, PMID 15722553
- Cleavage reaction involving MMP12 and CXCL3 (protein cleavage; MMP12 as enzyme, CXCL3 as enzyme target). protease assay, PMID 18660381